ETV7-AS1 (Homo sapiens): relations recorded in Comparative Toxicogenomics Database

ETV7-AS1 is affected by S-(1,2-dichlorovinyl)-L-cysteine [PMID 35811015]; lipopolysaccharide [PMID 35811015].